ihfA regulon
Escherichia coli str. K-12 substr. MG1655, Abasy Atlas

Regulator gene: b1712, integration host factor subunit alpha

Activated targets (1):
- IHF: strong evidence
